Organism: Homo sapiens
Source: PhosphoSitePlus regulatory sites

Modified sites with a known effect (1):
- S177 phosphorylation: EVGAGYNsEDEYEAA | function: protein conformation; enzymatic activity, induced | PMID 22245969; 30232733; 32071088; 33417762

Protein: OTUD5 (OTU deubiquitinase 5)
Protein type: DEUBIQUITINASE; EC 3.4.19.12; Protease; Ubiquitin-specific protease
UniProt: Q96G74
